Target: ZNF41
Organism: Homo sapiens
Identifier: P51814
Protein name: Zinc finger protein 41

Regulation collected from pathway and interaction resources:
1. AR (Androgen receptor) regulates transcription of ZNF41 [HTRIdb; PMID 20610535]
2. Transcription factors without a cited paper, each regulates transcription of ZNF41: STAT1 [KEGG, PAZAR, DoRothEA confidence A]
3. Binding partners, no direction known: FAM9B [HINT, HuRI, IntAct; PMID 25910212, 32296183]; SMAD2 [HPRD, SPIKE; PMID 15231748]

Intercellular roles and location: intracellular